Prox1 (MGI:MGI:97772)
GO-CAM causal activity model. Organism: Mus musculus.

Annotated activities:
- Prox1 has DNA-binding transcription factor activity, RNA polymerase II-specific; input Fgfr3; occurs in endothelial cell of lymphatic vessel; occurs in lymphatic vessel endothelium [PMID 16291864]
- Prox1 acts causally upstream of or within negative regulation of cell population proliferation [PMID 12692551]
- Prox1 acts causally upstream of or within hepatocyte cell migration (occurs in liver; results in movement of hepatocyte) [PMID 10888866]
- Prox1 acts causally upstream of or within branching involved in pancreas morphogenesis (results in morphogenesis of pancreas) [PMID 22178591]
- Prox1 acts causally upstream of or within lymph vessel development (results in development of lymphatic system) [PMID 16170315]
- Prox1 acts causally upstream of or within hepatocyte proliferation [PMID 10888866]
- Prox1 acts causally upstream of or within inner ear development [PMID 20186345]
- Prox1 acts causally upstream of or within endothelial cell differentiation (occurs in venous system; results in acquisition of features of blood vessel endothelial cell) [PMID 11927535]
- Prox1 acts causally upstream of or within acinar cell differentiation [PMID 22178591]
- Prox1 acts causally upstream of or within positive regulation of transcription by RNA polymerase II (input Fgfr3) [PMID 16291864]
- Prox1 acts causally upstream of or within negative regulation of transcription by RNA polymerase II [PMID 21040746]
- Prox1 acts causally upstream of or within lymphatic endothelial cell differentiation [PMID 19056883]
- Prox1 acts causally upstream of or within cell fate determination (occurs in retina; results in determination of retina horizontal cell) [PMID 12692551]
- Prox1 acts causally upstream of or within positive regulation of cell cycle checkpoint [PMID 21040746]
- Prox1 has sequence-specific DNA binding [PMID 21040746]
Other statements:
- Prox1 (located in nucleus (part of lens)) [PMID 19023449]
- Prox1 (located in nucleus (part of liver)) [PMID 19023449]
- Prox1 (located in nucleus) [PMID 21300049]